MNXR167298: reaction in the MetaNetX namespace

Reaction: hexadecanoyl-CoA + 1-(9Z-octadecenoyl)-sn-glycero-3-phosphocholine = 1-(9Z-octadecenoyl)-2-hexadecanoyl-sn-glycero-3-phosphocholine + CoA
Mass and charge balanced.
Compounds:
- hexadecanoyl-CoA (MNXM1106160; chebi:57379), C37H62N7O17P3S, charge -4, SMILES CCCCCCCCCCCCCCCC(=O)SCCNC(=O)CCNC(=O)[C@H](O)C(C)(C)COP(=O)([O-])OP(=O)([O-])OC[C@H]1O[C@@H](N2C=NC3=C2N=CN=C3N)[C@H](O)[C@@H]1OP(=O)([O-])[O-]
- 1-(9Z-octadecenoyl)-sn-glycero-3-phosphocholine (MNXM728252; chebi:28610), C26H52NO7P, charge 0, SMILES CCCCCCCC/C=C\CCCCCCCC(=O)OC[C@@H](O)COP(=O)([O-])OCC[N+](C)(C)C
- 1-(9Z-octadecenoyl)-2-hexadecanoyl-sn-glycero-3-phosphocholine (MNXM69657; chebi:74667), C42H82NO8P, charge 0, SMILES CCCCCCCC/C=C\CCCCCCCC(=O)OC[C@H](COP(=O)([O-])OCC[N+](C)(C)C)OC(=O)CCCCCCCCCCCCCCC
- CoA (MNXM727276; chebi:57287), C21H32N7O16P3S, charge -4, SMILES CC(C)(COP(=O)([O-])OP(=O)([O-])OC[C@H]1O[C@@H](N2C=NC3=C2N=CN=C3N)[C@H](O)[C@@H]1OP(=O)([O-])[O-])[C@@H](O)C(=O)NCCC(=O)NCCS

The same reaction in each source database:
- Rhea 37383: 1-(9Z-octadecenoyl)-sn-glycero-3-phosphocholine + hexadecanoyl-CoA = 1-(9Z-octadecenoyl)-2-hexadecanoyl-sn-glycero-3-phosphocholine + CoA
